Organism: Allium sativum (Garlic)

Member: Divinyl ether synthase CYP74, gene CYP74, UniProt Q2WE96, EC 4.2.1.121, 4.2.1.183
  (13S)-hydroperoxy-(9Z,11E)-octadecadienoate => etheroleate + H2O [RHEA:79275] PMID:18326559, PMID:7672118, PMID:8690066, PMID:9128734
  (13S)-hydroperoxy-(9Z,11E,15Z)-octadecatrienoate => etherolenate + H2O [RHEA:79271] PMID:18326559, PMID:7672118, PMID:8690066, PMID:9128734
  (9S)-hydroperoxy-(10E,12Z)-octadecadienoate => colneleate + H2O [RHEA:28174] PMID:18326559
  (9S)-hydroperoxy-(10E,12Z,15Z)-octadecatrienoate => colnelenate + H2O [RHEA:28178] PMID:18326559
  Cofactors: heme
  Function: Divinyl ether synthase involved in oxylipin biosynthesis (PubMed:18326559, PubMed:7672118, PubMed:8690066, PubMed:9128734). Catalyzes the conversion of (13S)-hydroperoxy-(9Z,11E)-octadecadienoate (13-HPOD) to etheroleate and (13S)-hydroperoxy-(9Z,11E,15Z)-octadecatrienoate (13-HPOT) to etherolenate (PubMed:18326559, PubMed:7672118, PubMed:8690066, PubMed:9128734). Catalyzes the conversion of (9S)-hydroperoxy-(10E,12Z)-octadecadienoate (9-HPOD) to colneleate and (9S)-hydroperoxy-(10E,12Z,15Z)-octadecatrienoate (9-HPOT) colnelenate (PubMed:18326559).
  Evidence for the pathway: experimental (PMID:18326559, PMID:7672118, PMID:8690066, PMID:9128734)

Pathway: oxylipin biosynthesis (lipid metabolism) in Allium sativum (Garlic).
